CTP biosynthesis via salvage pathway in Shewanella amazonensis (strain ATCC BAA-1098 / SB2B)

Class: Pyrimidine metabolism

Sub-pathway: CTP from cytidine
Step 1 of 3: Uridine kinase, gene udk (Sama_2047), UniProt A1S796, EC 2.7.1.48
  uridine + ATP = UMP + ADP + H(+) [RHEA:16825]
  cytidine + ATP = CMP + ADP + H(+) [RHEA:24674]
  Location: Cytoplasm
  Evidence for the pathway: by sequence model
